ATP6V1D
Organism: Homo sapiens

Complexes listed under this subunit:
1. vacuolar proton-transporting V-type ATPase complex: ATP6V1G1, ATP6V1G2, ATP6V1B1, ATP6V0D1, ATP6V1F, ATP6V0D2, ATP6V1G3, ATP6V0A4, ATP6V1D [Compleat; PMID 12414817, 18752060, 10973252, 11118322]